Regulon: IlvY regulon
Organism: Shewanella loihica PV-4
Source: RegPrecise 3
Regulator type: Transcription factor
Regulation mode: activator (repressor)
Size: 2 genes in 2 operons
Method: comparative genomics reconstruction; positions are relative to the first gene's start codon
Biological process: Branched-chain amino acid biosynthesis
Effector: Acetohydroxybutyrate; 2-Acetolactate
Regulator family: LysR
Regulator locus tag: Shew_0287
Regulog: IlvY - Shewanellaceae

Regulated operons:
- ilvC. Sites: ATTGCAAAAAATGCAAT at -139 (score 5.3); ATATCATTTTAAGCAAT at -108 (score 4.9). Genes: ilvC (Shew_0288): Ketol-acid reductoisomerase (EC 1.1.1.86).
- ilvY. Sites: ATTGCTTAAAATGATAT at -101 (score 4.9); ATTGCATTTTTTGCAAT at -70 (score 5.3). Genes: ilvY (Shew_0287): HTH-type transcriptional regulator IlvY.
